Relations of Homo sapiens PIP5K1C in HumanCyc, through Pathway Commons
Pathway Commons derived these pairs by rule from the database's reactions. Any PMIDs belong to those reactions, and may not test the pair.

PIP5K1C catalyses a step that follows the step catalysed by TPTE2 [PMID 9535851].